Curated chemical-gene interactions, Comparative Toxicogenomics Database (part 1 of 4)
Organism: organism not stated

The compound results in increased expression of mRNA:
- CAV1, KDR (PMID 22983702)
- SERPINE1, TGFB1 (PMID 11050244)
- ICAM1 (PMID 21367880)
- YAP1 (PMID 30213067)

The compound results in increased expression of protein:
- NFE2L2 (PMID 23767859)
- OLR1 (PMID 20973294)
- PTGS2 (PMID 15213311)

The compound results in decreased activity of protein:
- ALAD (PMID 15950499)
- SIRT1 (PMID 24894401)

The compound results in increased secretion of protein:
- INS (PMID 18273840)
- INS1 (PMID 12475789)

The compound results in increased activity of protein:
- AKT1 (PMID 15213311)

The compound results in decreased expression of mRNA:
- DLL1 (PMID 30213067)

The compound deficiency results in increased expression of protein:
- HSPA5 (PMID 8818631)

The compound results in decreased susceptibility to protein:
- INS (PMID 24262486)

The compound affects the activity of protein:
- NOS3 (PMID 11901190)

The compound results in increased acetylation of protein:
- RELA (PMID 24894401)

The compound results in increased phosphorylation of protein:
- YAP1 (PMID 30213067)

Interactions in context:
- [INS protein co-treated with the compound] results in decreased expression of AAAS mRNA (PMID 22634610)
- [INS protein co-treated with the compound] results in increased expression of AACS mRNA (PMID 22634610)
- [INS protein co-treated with the compound] results in increased expression of ABCF2 mRNA (PMID 22634610)
- [INS protein co-treated with the compound] results in increased expression of ABCG4 mRNA (PMID 22634610)
- [INS protein co-treated with the compound] results in increased expression of ABHD10 mRNA (PMID 22634610)
- [INS protein co-treated with the compound] results in decreased expression of ABHD11 mRNA (PMID 22634610)
- [INS protein co-treated with the compound] results in increased expression of ABHD16A mRNA (PMID 22634610)
- [INS protein co-treated with the compound] results in decreased expression of ABHD3 mRNA (PMID 22634610)
- [INS protein co-treated with the compound] results in decreased expression of ABLIM1 mRNA (PMID 22634610)
- [INS protein co-treated with the compound] results in increased expression of ACBD5 mRNA (PMID 22634610)
- [INS protein co-treated with the compound] results in increased expression of ACOT7 mRNA (PMID 22634610)
- [INS protein co-treated with the compound] results in increased expression of ACTB mRNA (PMID 22634610)
- [INS protein co-treated with the compound] results in increased expression of ACTL6A mRNA (PMID 22634610)
- [INS protein co-treated with the compound] results in decreased expression of ACTR10 mRNA (PMID 22634610)
- [INS protein co-treated with the compound] results in increased expression of ACTR6 mRNA (PMID 22634610)
- [INS protein co-treated with the compound] results in increased expression of ADCY9 mRNA (PMID 22634610)
- [INS protein co-treated with the compound] results in decreased expression of ADGRA2 mRNA (PMID 22634610)
- [INS protein co-treated with the compound] results in decreased expression of ADGRE4 mRNA (PMID 22634610)
- ADIPOQ protein promotes the reaction [INS protein results in increased uptake of the compound] (PMID 19531641)
- ADIPOQ protein results in increased uptake of the compound (PMID 19531641)
- [INS protein co-treated with the compound] results in decreased expression of AFTPH mRNA (PMID 22634610)
- [INS protein co-treated with the compound] results in decreased expression of AHCYL1 mRNA (PMID 22634610)
- [INS protein co-treated with the compound] results in increased expression of AIR mRNA (PMID 22634610)
- [INS protein co-treated with the compound] results in increased expression of AKR1A1 mRNA (PMID 22634610)
- AKR1B1 protein results in increased metabolism of the compound (PMID 9890881)
- AKT1 gene mutant form results in decreased susceptibility to the compound (PMID 18310510)
- [INS protein co-treated with the compound] results in decreased expression of ALDH1B1 mRNA (PMID 22634610)
- [INS protein co-treated with the compound] results in increased expression of ALG10B mRNA (PMID 22634610)
- [INS protein co-treated with the compound] results in decreased expression of ALOX5AP mRNA (PMID 22634610)
- [INS protein co-treated with the compound] results in decreased expression of ANGEL2 mRNA (PMID 22634610)
- [INS protein co-treated with the compound] results in decreased expression of ANKZF1 mRNA (PMID 22634610)
- [INS protein co-treated with the compound] results in decreased expression of ANXA6 mRNA (PMID 22634610)
- [INS protein co-treated with the compound] results in increased expression of ANXA6 mRNA (PMID 22634610)
- [INS protein co-treated with the compound] results in decreased expression of AP1M1 mRNA (PMID 22634610)
- [INS protein co-treated with the compound] results in increased expression of APBB2 mRNA (PMID 22634610)
- [INS protein co-treated with the compound] results in decreased expression of APP mRNA (PMID 22634610)
- [INS protein co-treated with the compound] results in decreased expression of ARFIP1 mRNA (PMID 22634610)
- [INS protein co-treated with the compound] results in decreased expression of ARG2 mRNA (PMID 22634610)
- [INS protein co-treated with the compound] results in increased expression of ARHGAP17 mRNA (PMID 22634610)
- [INS protein co-treated with the compound] results in increased expression of ARHGAP29 mRNA (PMID 22634610)
- [INS protein co-treated with the compound] results in decreased expression of ARHGAP9 mRNA (PMID 22634610)
- [INS protein co-treated with the compound] results in increased expression of ARHGAP9 mRNA (PMID 22634610)
- [INS protein co-treated with the compound] results in increased expression of ARHGEF1 mRNA (PMID 22634610)
- [INS protein co-treated with the compound] results in decreased expression of ARID2 mRNA (PMID 22634610)
- [INS protein co-treated with the compound] results in decreased expression of ARL1 mRNA (PMID 22634610)
- [INS protein co-treated with the compound] results in decreased expression of ARL8B mRNA (PMID 22634610)
- [INS protein co-treated with the compound] results in decreased expression of ARMC1 mRNA (PMID 22634610)
- GLO1 protein inhibits the reaction [[the compound co-treated with Oxygen deficiency] inhibits the reaction [ARNT protein binds to HIF1A protein]] (PMID 18227068)
- [INS protein co-treated with the compound] results in increased expression of ARPC5 mRNA (PMID 22634610)
- [INS protein co-treated with the compound] results in decreased expression of ARPP19 mRNA (PMID 22634610)
- [INS protein co-treated with the compound] results in increased expression of ARPP19 mRNA (PMID 22634610)
- [INS protein co-treated with the compound] results in increased expression of ASCC1 mRNA (PMID 22634610)
- [INS protein co-treated with the compound] results in increased expression of ASRGL1 mRNA (PMID 22634610)
- [INS protein co-treated with the compound] results in decreased expression of ASTL mRNA (PMID 22634610)
- [INS protein co-treated with the compound] results in increased expression of ASXL1 mRNA (PMID 22634610)
- [INS protein co-treated with the compound] results in increased expression of ATE1 mRNA (PMID 22634610)
- [INS protein co-treated with the compound] results in increased expression of ATL2 mRNA (PMID 22634610)
- [INS protein co-treated with the compound] results in increased expression of ATP11A mRNA (PMID 22634610)
- [INS protein co-treated with the compound] results in decreased expression of ATP5F1D mRNA (PMID 22634610)
- [INS protein co-treated with the compound] results in decreased expression of ATP5MC1 mRNA (PMID 22634610)
- [INS protein co-treated with the compound] results in decreased expression of ATP5MK mRNA (PMID 22634610)
- [INS protein co-treated with the compound] results in decreased expression of ATP5PD mRNA (PMID 22634610)
- [INS protein co-treated with the compound] results in decreased expression of ATP5PO mRNA (PMID 22634610)
- [INS protein co-treated with the compound] results in decreased expression of ATP6V0D1 mRNA (PMID 22634610)
- [INS protein co-treated with the compound] results in decreased expression of ATP6V1G1 mRNA (PMID 22634610)
- [INS protein co-treated with the compound] results in decreased expression of ATRNL1 mRNA (PMID 22634610)
- [INS protein co-treated with the compound] results in decreased expression of ATRX mRNA (PMID 22634610)
- [INS protein co-treated with the compound] results in increased expression of AXL mRNA (PMID 22634610)
- [INS protein co-treated with the compound] results in decreased expression of B2M mRNA (PMID 22634610)
- [INS protein co-treated with the compound] results in increased expression of BAIAP2L1 mRNA (PMID 22634610)
- [Oxygen deficiency co-treated with the compound deficiency] results in increased expression of BAX protein (PMID 24840287)
- Resveratrol inhibits the reaction [[Oxygen deficiency co-treated with the compound deficiency] results in increased expression of BAX protein] (PMID 24840287)
- [INS protein co-treated with the compound] results in decreased expression of BAZ1A mRNA (PMID 22634610)
- [INS protein co-treated with the compound] results in increased expression of BAZ2A mRNA (PMID 22634610)
- [INS protein co-treated with the compound] results in increased expression of BBS4 mRNA (PMID 22634610)
- [INS protein co-treated with the compound] results in increased expression of BCAS3 mRNA (PMID 22634610)
- [INS protein co-treated with the compound] results in increased expression of BCAT1 mRNA (PMID 22634610)
- [INS protein co-treated with the compound] results in increased expression of BCCIP mRNA (PMID 22634610)
- [Oxygen deficiency co-treated with the compound deficiency] results in decreased expression of BCL2 protein (PMID 24840287)
- Resveratrol inhibits the reaction [[Oxygen deficiency co-treated with the compound deficiency] results in decreased expression of BCL2 protein] (PMID 24840287)
- [INS protein co-treated with the compound] results in increased expression of BECN1 mRNA (PMID 22634610)
- [INS protein co-treated with the compound] results in increased expression of BMP1 mRNA (PMID 22634610)
- [INS protein co-treated with the compound] results in increased expression of BMPR1A mRNA (PMID 22634610)
- [INS protein co-treated with the compound] results in decreased expression of BNIP1 mRNA (PMID 22634610)
- [INS protein co-treated with the compound] results in decreased expression of BOLA2 mRNA (PMID 22634610)
- [INS protein co-treated with the compound] results in decreased expression of BTBD10 mRNA (PMID 22634610)
- [INS protein co-treated with the compound] results in increased expression of BTG2 mRNA (PMID 22634610)
- [INS protein co-treated with the compound] results in decreased expression of BTG4 mRNA (PMID 22634610)
- [INS protein co-treated with the compound] results in decreased expression of BTRC mRNA (PMID 22634610)
- [INS protein co-treated with the compound] results in decreased expression of BYSL mRNA (PMID 22634610)
- [INS protein co-treated with the compound] results in increased expression of CACNA1D mRNA (PMID 22634610)
- [INS protein co-treated with the compound] results in increased expression of CALM1 mRNA (PMID 22634610)
- [INS protein co-treated with the compound] results in decreased expression of CALM2 mRNA (PMID 22634610)
- [INS protein co-treated with the compound] results in decreased expression of CALML4 mRNA (PMID 22634610)
- [INS protein co-treated with the compound] results in increased expression of CAMK1 mRNA (PMID 22634610)
- [INS protein co-treated with the compound] results in decreased expression of CAMSAP1 mRNA (PMID 22634610)
- [INS protein co-treated with the compound] results in decreased expression of CAPG mRNA (PMID 22634610)
- [INS protein co-treated with the compound] results in increased expression of CASD1 mRNA (PMID 22634610)
- Diltiazem inhibits the reaction [[the compound results in increased expression of OLR1 protein] which affects the activity of CASP3 protein] (PMID 20973294)
- [the compound results in increased expression of OLR1 protein] which affects the activity of CASP3 protein (PMID 20973294)
- [Oxygen deficiency co-treated with the compound deficiency] results in increased activity of CASP3 protein (PMID 24840287)
- Resveratrol inhibits the reaction [[Oxygen deficiency co-treated with the compound deficiency] results in increased activity of CASP3 protein] (PMID 24840287)
- [INS protein co-treated with the compound] results in decreased expression of CASP8AP2 mRNA (PMID 22634610)
- [INS protein co-treated with the compound] results in increased expression of CASZ1 mRNA (PMID 22634610)
- CAT protein inhibits the reaction [the compound deficiency affects the localization of DAXX protein] (PMID 14505347)
- CAT protein inhibits the reaction [the compound deficiency promotes the reaction [DAXX protein binds to MAP3K5 protein]] (PMID 14505347)
- CAT protein inhibits the reaction [the compound deficiency results in increased activity of and results in increased phosphorylation of MAPK8 protein] (PMID 14505347)
- [CAT protein promotes the reaction [TXN protein binds to and results in decreased activity of MAP3K5 protein]] inhibits the reaction [the compound deficiency results in increased activity of and results in increased phosphorylation of MAPK8 protein] (PMID 14505347)
- CAT protein results in decreased susceptibility to the compound deficiency (PMID 14505347)
- Resveratrol inhibits the reaction [the compound results in increased expression of CAV1 mRNA] (PMID 22983702)
- Semaxinib inhibits the reaction [the compound results in increased expression of CAV1 mRNA] (PMID 22983702)
- CAV3 protein affects the reaction [Resveratrol results in increased uptake of the compound] (PMID 22569348)
- [INS protein co-treated with the compound] results in increased expression of CCDC12 mRNA (PMID 22634610)
- [INS protein co-treated with the compound] results in increased expression of CCDC59 mRNA (PMID 22634610)
- [INS protein co-treated with the compound] results in increased expression of CCDC60 mRNA (PMID 22634610)
- [INS protein co-treated with the compound] results in increased expression of CCDC80 mRNA (PMID 22634610)
- [INS protein co-treated with the compound] results in increased expression of CCND1 mRNA (PMID 22634610)
- [INS protein co-treated with the compound] results in decreased expression of CCNI mRNA (PMID 22634610)
- [INS protein co-treated with the compound] results in increased expression of CCPG1 mRNA (PMID 22634610)
- [INS protein co-treated with the compound] results in decreased expression of CCT7 mRNA (PMID 22634610)
- [INS protein co-treated with the compound] results in decreased expression of CD2BP2 mRNA (PMID 22634610)
- [INS protein co-treated with the compound] results in decreased expression of CD300LG mRNA (PMID 22634610)
- [INS protein co-treated with the compound] results in decreased expression of CD63 mRNA (PMID 22634610)
- [INS protein co-treated with the compound] results in increased expression of CD82 mRNA (PMID 22634610)
- [INS protein co-treated with the compound] results in decreased expression of CDC20 mRNA (PMID 22634610)
- [INS protein co-treated with the compound] results in increased expression of CDC25A mRNA (PMID 22634610)
- [INS protein co-treated with the compound] results in increased expression of CDC40 mRNA (PMID 22634610)
- [INS protein co-treated with the compound] results in increased expression of CDHR5 mRNA (PMID 22634610)
- [INS protein co-treated with the compound] results in decreased expression of CDK5RAP3 mRNA (PMID 22634610)
- [INS protein co-treated with the compound] results in increased expression of CDKN2C mRNA (PMID 22634610)
- [INS protein co-treated with the compound] results in increased expression of CENPS mRNA (PMID 22634610)
- [INS protein co-treated with the compound] results in decreased expression of CERCAM mRNA (PMID 22634610)
- [INS protein co-treated with the compound] results in increased expression of CERT1 mRNA (PMID 22634610)
- [INS protein co-treated with the compound] results in decreased expression of CFDP1 mRNA (PMID 22634610)
- [INS protein co-treated with the compound] results in increased expression of CGGBP1 mRNA (PMID 22634610)
- [INS protein co-treated with the compound] results in decreased expression of CHD4 mRNA (PMID 22634610)
- [INS protein co-treated with the compound] results in increased expression of CHD7 mRNA (PMID 22634610)
- [INS protein co-treated with the compound] results in decreased expression of CHD9 mRNA (PMID 22634610)
- [INS protein co-treated with the compound] results in increased expression of CHIC2 mRNA (PMID 22634610)
- [INS protein co-treated with the compound] results in decreased expression of CHMP1B mRNA (PMID 22634610)
- [INS protein co-treated with the compound] results in decreased expression of CKMT1 mRNA (PMID 22634610)
- [INS protein co-treated with the compound] results in increased expression of CLASP2 mRNA (PMID 22634610)
- [INS protein co-treated with the compound] results in increased expression of CLDND1 mRNA (PMID 22634610)
- [INS protein co-treated with the compound] results in decreased expression of CLINT1 mRNA (PMID 22634610)
- [INS protein co-treated with the compound] results in decreased expression of CLIP1 mRNA (PMID 22634610)
- [INS protein co-treated with the compound] results in decreased expression of CLK1 mRNA (PMID 22634610)
- [INS protein co-treated with the compound] results in decreased expression of CLPB mRNA (PMID 22634610)
- [INS protein co-treated with the compound] results in decreased expression of CLTA mRNA (PMID 22634610)
- [INS protein co-treated with the compound] results in increased expression of CNN2 mRNA (PMID 22634610)
- [INS protein co-treated with the compound] results in decreased expression of CNOT8 mRNA (PMID 22634610)
- [INS protein co-treated with the compound] results in increased expression of COG5 mRNA (PMID 22634610)
- [INS protein co-treated with the compound] results in increased expression of COIL mRNA (PMID 22634610)
- [INS protein co-treated with the compound] results in increased expression of COL12A1 mRNA (PMID 22634610)
- [INS protein co-treated with the compound] results in increased expression of COL1A2 mRNA (PMID 22634610)
- [INS protein co-treated with the compound] results in increased expression of COL2A1 mRNA (PMID 22634610)
- [INS protein co-treated with the compound] results in decreased expression of COL3A1 mRNA (PMID 22634610)
- [INS protein co-treated with the compound] results in increased expression of COL3A1 mRNA (PMID 22634610)
- [INS protein co-treated with the compound] results in increased expression of COL5A2 mRNA (PMID 22634610)
- [INS protein co-treated with the compound] results in decreased expression of COMMD10 mRNA (PMID 22634610)
- [INS protein co-treated with the compound] results in decreased expression of COMTD1 mRNA (PMID 22634610)
- [INS protein co-treated with the compound] results in decreased expression of COPZ1 mRNA (PMID 22634610)
- [INS protein co-treated with the compound] results in increased expression of COQ10B mRNA (PMID 22634610)
- [INS protein co-treated with the compound] results in decreased expression of COX19 mRNA (PMID 22634610)
- [INS protein co-treated with the compound] results in decreased expression of CPSF1 mRNA (PMID 22634610)
- [INS protein co-treated with the compound] results in increased expression of CPT2 mRNA (PMID 22634610)
- [INS protein co-treated with the compound] results in increased expression of CREBBP mRNA (PMID 22634610)
- [INS protein co-treated with the compound] results in decreased expression of CRIP2 mRNA (PMID 22634610)
- [INS protein co-treated with the compound] results in increased expression of CSE1L mRNA (PMID 22634610)
- [INS protein co-treated with the compound] results in increased expression of CSPP1 mRNA (PMID 22634610)
- [INS protein co-treated with the compound] results in increased expression of CSRP2 mRNA (PMID 22634610)
- [INS protein co-treated with the compound] results in increased expression of CSTF2 mRNA (PMID 22634610)
- [INS protein co-treated with the compound] results in decreased expression of CSTF3 mRNA (PMID 22634610)
- [INS protein co-treated with the compound] results in increased expression of CTDSPL2 mRNA (PMID 22634610)
- [INS protein co-treated with the compound] results in decreased expression of CTNNB1 mRNA (PMID 22634610)
- [INS protein co-treated with the compound] results in decreased expression of CTSA mRNA (PMID 22634610)
- [INS protein co-treated with the compound] results in increased expression of CTTNBP2NL mRNA (PMID 22634610)
- [INS protein co-treated with the compound] results in increased expression of CUL1 mRNA (PMID 22634610)
- [INS protein co-treated with the compound] results in increased expression of CUX1 mRNA (PMID 22634610)
- GLO1 protein inhibits the reaction [[the compound co-treated with Oxygen deficiency] results in decreased expression of CXCL12 mRNA] (PMID 18227068)
- GLO1 protein inhibits the reaction [[the compound co-treated with Oxygen deficiency] results in decreased expression of CXCL12 protein] (PMID 18227068)
- [the compound co-treated with Oxygen deficiency] inhibits the reaction [HIF1A protein binds to CXCL12 promoter] (PMID 18227068)
- [the compound co-treated with Oxygen deficiency] results in decreased expression of CXCL12 mRNA (PMID 18227068)
- [the compound co-treated with Oxygen deficiency] results in decreased expression of CXCL12 protein (PMID 18227068)
- GLO1 protein inhibits the reaction [[the compound co-treated with Oxygen deficiency] promotes the reaction [HIF1A protein binds to CXCR4 promoter]] (PMID 18227068)
- GLO1 protein inhibits the reaction [[the compound co-treated with Oxygen deficiency] results in decreased expression of CXCR4 mRNA] (PMID 18227068)
- GLO1 protein inhibits the reaction [[the compound co-treated with Oxygen deficiency] results in decreased expression of CXCR4 protein] (PMID 18227068)
- [the compound co-treated with Oxygen deficiency] inhibits the reaction [HIF1A protein binds to CXCR4 promoter] (PMID 18227068)
- [INS protein co-treated with the compound] results in decreased expression of CXCR4 mRNA (PMID 22634610)
- [INS protein co-treated with the compound] results in decreased expression of CYB5B mRNA (PMID 22634610)
- NFKBIA gene mutant form inhibits the reaction [the compound results in increased expression of CYBA protein] (PMID 22245600)
- [INS protein co-treated with the compound] results in increased expression of D2HGDH mRNA (PMID 22634610)
- [INS protein co-treated with the compound] results in increased expression of DAB2 mRNA (PMID 22634610)
- [INS protein co-treated with the compound] results in decreased expression of DAZAP2 mRNA (PMID 22634610)
- [INS protein co-treated with the compound] results in decreased expression of DBF4 mRNA (PMID 22634610)
- [INS protein co-treated with the compound] results in decreased expression of DBNDD2 mRNA (PMID 22634610)
- [INS protein co-treated with the compound] results in increased expression of DCTN5 mRNA (PMID 22634610)
- [INS protein co-treated with the compound] results in increased expression of DDI2 mRNA (PMID 22634610)
- [INS protein co-treated with the compound] results in decreased expression of DDX18 mRNA (PMID 22634610)
- [INS protein co-treated with the compound] results in decreased expression of DDX27 mRNA (PMID 22634610)
- [INS protein co-treated with the compound] results in decreased expression of DDX31 mRNA (PMID 22634610)
- [INS protein co-treated with the compound] results in increased expression of DDX4 mRNA (PMID 22634610)
- [INS protein co-treated with the compound] results in increased expression of DDX42 mRNA (PMID 22634610)
- [INS protein co-treated with the compound] results in decreased expression of DDX46 mRNA (PMID 22634610)
- [INS protein co-treated with the compound] results in decreased expression of DDX51 mRNA (PMID 22634610)
- [INS protein co-treated with the compound] results in increased expression of DENND1A mRNA (PMID 22634610)
- [INS protein co-treated with the compound] results in increased expression of DEPDC5 mRNA (PMID 22634610)
- [INS protein co-treated with the compound] results in increased expression of DGKH mRNA (PMID 22634610)
- [INS protein co-treated with the compound] results in increased expression of DHPS mRNA (PMID 22634610)
- [INS protein co-treated with the compound] results in decreased expression of DHX15 mRNA (PMID 22634610)
- [INS protein co-treated with the compound] results in increased expression of DHX38 mRNA (PMID 22634610)
- [INS protein co-treated with the compound] results in decreased expression of DKC1 mRNA (PMID 22634610)
- [Folic Acid co-treated with the compound] affects the expression of DLL1 mRNA (PMID 30213067)
- [INS protein co-treated with the compound] results in decreased expression of DMTF1 mRNA (PMID 22634610)
- [INS protein co-treated with the compound] results in increased expression of DMXL2 mRNA (PMID 22634610)
- [INS protein co-treated with the compound] results in decreased expression of DNA2 mRNA (PMID 22634610)
- [INS protein co-treated with the compound] results in decreased expression of DNAJC15 mRNA (PMID 22634610)
- [INS protein co-treated with the compound] results in increased expression of DNAJC15 mRNA (PMID 22634610)
- [INS protein co-treated with the compound] results in decreased expression of DNM1L mRNA (PMID 22634610)
- [INS protein co-treated with the compound] results in decreased expression of DNMT3L mRNA (PMID 22634610)
- [INS protein co-treated with the compound] results in decreased expression of DNTTIP2 mRNA (PMID 22634610)
- [INS protein co-treated with the compound] results in decreased expression of DOP1A mRNA (PMID 22634610)
- [INS protein co-treated with the compound] results in increased expression of DPP4 mRNA (PMID 22634610)
- [INS protein co-treated with the compound] results in decreased expression of DYNC1LI1 mRNA (PMID 22634610)
- [INS protein co-treated with the compound] results in decreased expression of E2F5 mRNA (PMID 22634610)
- [INS protein co-treated with the compound] results in increased expression of E2F8 mRNA (PMID 22634610)
- [INS protein co-treated with the compound] results in decreased expression of EEF1B2 mRNA (PMID 22634610)
- [INS protein co-treated with the compound] results in decreased expression of EEF1G mRNA (PMID 22634610)
- [INS protein co-treated with the compound] results in increased expression of EFEMP2 mRNA (PMID 22634610)
- [INS protein co-treated with the compound] results in increased expression of EFNA1 mRNA (PMID 22634610)
- [INS protein co-treated with the compound] results in increased expression of EHBP1 mRNA (PMID 22634610)
- [INS protein co-treated with the compound] results in decreased expression of EIF1AY mRNA (PMID 22634610)
- [INS protein co-treated with the compound] results in decreased expression of EIF2S3X mRNA (PMID 22634610)
- [INS protein co-treated with the compound] results in decreased expression of EIF3H mRNA (PMID 22634610)
- [INS protein co-treated with the compound] results in decreased expression of EIF3I mRNA (PMID 22634610)
- [INS protein co-treated with the compound] results in decreased expression of EIF4E2 mRNA (PMID 22634610)
- [INS protein co-treated with the compound] results in increased expression of EIF4H mRNA (PMID 22634610)
- [INS protein co-treated with the compound] results in decreased expression of EIF5 mRNA (PMID 22634610)
- [INS protein co-treated with the compound] results in decreased expression of ELL mRNA (PMID 22634610)
- [INS protein co-treated with the compound] results in decreased expression of ELOC mRNA (PMID 22634610)
- [INS protein co-treated with the compound] results in increased expression of ELOF1 mRNA (PMID 22634610)
- [INS protein co-treated with the compound] results in decreased expression of ELOVL6 mRNA (PMID 22634610)
- [INS protein co-treated with the compound] results in increased expression of ELP1 mRNA (PMID 22634610)

Compound: Glucose (MeSH D005947)
